MNXR179188: Dipeptide transport (ala-his) (extracellular to periplasm)

Reaction: L-ala-L-his [side 1] = L-ala-L-his [side 2]
Mass and charge balanced. Transport between compartments.
Compounds:
- L-ala-L-his (MNXM527716; seedM:cpd29697)

The same reaction in each source database:
- ModelSEED rxn30265 (Dipeptide transport (ala-his) (extracellular to periplasm); DIPEPAHtex; Dipeptide transport (ala-his)): L-ala-L-his [inside] = L-ala-L-his [outside]
